Ligand: Pcdhb13
Organism: Mus musculus

Receptors in cell-cell communication lists:
- Pcdhb13: listed by CellChatDB v2, ConnectomeDB2025; PCDH signalling; cell-cell contact; PMID 35253643, 32694982, 25171406